Btrc (MGI:MGI:1338871)
GO-CAM causal activity model. Organism: Mus musculus.

Annotated activities:
- Btrc acts causally upstream of or within protein K48-linked ubiquitination [PMID 29593216]
- Btrc acts causally upstream of or within protein catabolic process [PMID 12843402]
- Btrc acts causally upstream of or within regulation of cell cycle [PMID 12791266]
- Btrc acts causally upstream of or within branching involved in mammary gland duct morphogenesis [PMID 15340078]
- Btrc acts causally upstream of or within SCF-dependent proteasomal ubiquitin-dependent protein catabolic process (input Btg4) [PMID 32558204]
- Btrc acts causally upstream of or within regulation of canonical NF-kappaB signal transduction [PMID 12843402]
- Btrc acts causally upstream of or within regulation of proteasomal protein catabolic process [PMID 19103752]
- Btrc acts causally upstream of or within obsolete cellular response to organic cyclic compound [PMID 19103752]
- Btrc acts causally upstream of or within protein ubiquitination (input Btg4) [PMID 32558204]
- Btrc acts causally upstream of or within mammary gland epithelial cell proliferation (occurs in mammary gland epithelium; acts on population of epithelial cell) [PMID 15340078]
- Btrc has protein binding; input Sox9 [PMID 19047045]
- Btrc has protein binding; input Wwtr1 [PMID 17636028]
- Btrc has protein binding; input Gli2 [PMID 16611981]
- Btrc has protein binding; input Btg4 [PMID 32558204]
- Btrc has protein binding; input Stat1 [PMID 18378670]
- Btrc has protein binding; input Gsk3b [PMID 19047045]